# Hyaluronidases
Organism: Homo sapiens
Source: HGNC, mainclass

Members (7):
- CEMIP, CEMIP2, HYAL1, HYAL2, HYAL3, HYAL4, SPAM1